Diagram of CD155/CD112-mediated immunoregulatory pathway on NK cells
CD155 immunoregulation as a target for natural killer cell immunotherapy in glioblastoma. Kyle B. Lupo, et al. J Hematol Oncol. 2020;13:76. PMC7291472, Fig. 1

Diagram of CD155/CD112-mediated immunoregulatory pathway on NK cells. Interaction between TIGIT and CD155/CD112 induces inhibition of NK cell function via the phosphorylation of the ITIM domain and recruitment of SHIP1. This, in turn, inhibits MAPK, PI3K, and NF-κβ signaling. Interaction between DNAM-1/CD96 and CD155/CD112 provides an activating stimulus to NK cells. Upon binding, DNAM-1 relocates to lipid rafts where it homodimerizes and crosslinks with LFA-1 receptors. These cause phosphorylation of the Tyr322 residue of DNAM-1 resulting in NK cell cytolytic activity, cytokine secretion, and degranulation

Text mining of the figure suggests these Homo sapiens genes: CD226, CD96, TIGIT
